CDC45: pathway-derived functional interactions
Reactome functional interaction network. Organism: Homo sapiens.

CDC45 acts on [activation] POLA1, POLA2, POLE, POLE2, POLE3, POLE4, PRIM1, PRIM2.
CDC45 is acted on by [catalysis] ATR, ATRIP.
CDC45 is acted on by [expression control] SIN3A.
CDC45 is functionally linked, without direction, to [same complex, shared input] CDC6, CDC7, CDK2, CLSPN, DBF4, GINS1, GINS2, GINS3, GINS4, MCM10, MCM2, MCM3, MCM4, MCM5, MCM6, MCM7, MCM8, ORC1, ORC2, ORC3, ORC4, ORC5, ORC6, RPA1, RPA2, RPA3, RPA4.